T-box(Met) regulon
Clostridium beijerincki NCIMB 8052, RegPrecise 3

Biological process: Amino acid metabolism
Effector: Met-tRNA
Regulator family: RF00230
Regulog: T-box(Met) - Clostridiaceae
Regulator type: RNA regulatory element
Size: 1 genes in 1 operons
Method: comparative genomics reconstruction; positions are relative to the first gene's start codon

Regulated operons:
- metS3. Element: ATTATAAGTGATGCT... at -285 (score 32). Genes: metS3 (Cbei_3185): Methionyl-tRNA synthetase (EC 6.1.1.10).
